Glycerol degradation via glycerol kinase pathway in Streptococcus pneumoniae (strain ATCC 700669 / Spain 23F-1)

Class: Polyol metabolism

Sub-pathway: sn-glycerol 3-phosphate from glycerol
Step 1 of 1: Glycerol kinase, gene glpK (SPN23F22200), UniProt B8ZQ22, EC 2.7.1.30
  glycerol + ATP = sn-glycerol 3-phosphate + ADP + H(+) [RHEA:21644]
  Regulation: Activated by phosphorylation and inhibited by fructose 1,6-bisphosphate (FBP).
  Evidence for the pathway: by sequence model
